1,6-anhydro-N-acetylmuramate degradation in Sulfurovum sp. (strain NBC37-1)

Class: Amino-sugar metabolism

Member: Anhydro-N-acetylmuramic acid kinase, gene anmK (SUN_1241), UniProt A6Q9N6, EC 2.7.1.170
  1,6-anhydro-N-acetyl-beta-muramate + ATP + H2O = N-acetyl-D-muramate 6-phosphate + ADP + H(+) [RHEA:24952]
  Evidence for the pathway: by sequence model
